Curated lipid reactions of one Mus musculus enzyme (SwissLipids):

1. H2O + 1,2-diacyl-sn-glycero-3-phospho-1D-myo-inositol-4,5-bisphosphate => phosphate + 1,2-diacyl-sn-glycero-3-phospho-1D-myo-inositol-4-phosphate (RHEA:22765)

Name of this entry: Inpp5d (Phosphatidylinositol 3,4,5-trisphosphate 5-phosphatase 1, Q9ES52), Mus musculus.